Type: natural product

Targets:
5-HT1B receptor [HTR1B] (antagonist; pKi 6.5-7.4; human; PMID 1565658, 8863519)
5-HT1D receptor [HTR1D] (antagonist; pKi 7.8; human; PMID 1565658)
5-ht1e receptor [HTR1E] (antagonist; pKi 5.4-5.5; human; PMID 8863519, 14744596)
5-HT2B receptor [HTR2B] (antagonist; pKi 7.8-8.4; human; PMID 9459568)
5-HT2B receptor [Htr2b] (antagonist; pKi 7.4; rat; PMID 8450835)
α2A-adrenoceptor [ADRA2A] (antagonist; pKi 8.4; human; PMID 7996470)
α2B-adrenoceptor [ADRA2B] (antagonist; pKi 8.3; human; PMID 7996470)
α2C-adrenoceptor [ADRA2C] (antagonist; pKi 9.1; human; PMID 7996470)

Ligand: rauwolscine